MNXR146117: R05613

Reaction: diphosphate (MNXM11) + all-trans-hexaprenyl diphosphate (MNXM726465) = (2E,6E,10E,14E)-geranylfarnesyl diphosphate (MNXM732668) + isopentenyl diphosphate (MNXM83)
Mass and charge balanced.
Compounds:
- diphosphate (MNXM11; chebi:33019), HO7P2, charge -3, SMILES [H]OP(=O)([O-])OP(=O)([O-])[O-]
- all-trans-hexaprenyl diphosphate (MNXM726465; chebi:58179), C30H49O7P2, charge -3, SMILES CC(C)=CCC/C(C)=C/CC/C(C)=C/CC/C(C)=C/CC/C(C)=C/CC/C(C)=C/COP(=O)([O-])OP(=O)([O-])[O-]
- (2E,6E,10E,14E)-geranylfarnesyl diphosphate (MNXM732668; chebi:57907), C25H41O7P2, charge -3, SMILES CC(C)=CCC/C(C)=C/CC/C(C)=C/CC/C(C)=C/CC/C(C)=C/COP(=O)([O-])OP(=O)([O-])[O-]
- isopentenyl diphosphate (MNXM83; chebi:128769), C5H9O7P2, charge -3, SMILES C=C(C)CCOP(=O)([O-])OP(=O)([O-])[O-]
EC numbers: 2.5.1.-; 2.5.1.33 (Transferred entry: 2.5.1.82 and 2.5.1.83)

The same reaction in each source database:
- KEGG R05613: all-trans-Pentaprenyl diphosphate + Isopentenyl diphosphate <=> all-trans-Hexaprenyl diphosphate + Diphosphate
- ModelSEED rxn03892 (R05613; all-trans-hexaprenyl-diphosphate synthase; trans-pentaprenyltranstransferase): Isopentenyldiphosphate + pendp = PPi + H+ + all-trans-Hexaprenyl diphosphate
- ModelSEED rxn30423 (trans-pentaprenyltranstransferase, mitochondrial; PPTTm; all-trans-hexaprenyl-diphosphate synthase; trans-pentaprenyltranstransferase): Isopentenyldiphosphate + pendp = PPi + H+ + all-trans-Hexaprenyl diphosphate
- ModelSEED rxn33038 (all-trans-hexaprenyl-diphosphate synthase; rxn1577_r; trans-pentaprenyltranstransferase): Isopentenyldiphosphate + pendp = PPi + H+ + all-trans-Hexaprenyl diphosphate
- ModelSEED rxn33040 (OPPSYN-RXN.d.chlamyexp.ALL-TRANS-HEXAPRENYL-DIPHOSPHATE_ALL-TRANS-PENTAPRENYL-DIPHOSPHATE; all-trans-hexaprenyl-diphosphate synthase; trans-pentaprenyltranstransferase): Isopentenyldiphosphate + pendp = PPi + H+ + all-trans-Hexaprenyl diphosphate
